MNXR130324: reaction in the MetaNetX namespace

Reaction: dibekacin (MNXM104489) + acetyl-CoA (MNXM1104266) = N6'-Acetyldibekacin (MNXM168638) + CoA (MNXM727276)
Not balanced or not checked.
Compounds:
- dibekacin (MNXM104489; chebi:37945), C18H37N5O8, charge 0, SMILES NC[C@@H]1CC[C@@H](N)[C@@H](O[C@H]2[C@H](O)[C@@H](O[C@H]3O[C@H](CO)[C@@H](O)[C@H](N)[C@H]3O)[C@H](N)C[C@@H]2N)O1
- acetyl-CoA (MNXM1104266; chebi:57288), C23H34N7O17P3S, charge -4, SMILES CC(=O)SCCNC(=O)CCNC(=O)[C@H](O)C(C)(C)COP(=O)([O-])OP(=O)([O-])OC[C@H]1O[C@@H](N2C=NC3=C2N=CN=C3N)[C@H](O)[C@@H]1OP(=O)([O-])[O-]
- N6'-Acetyldibekacin (MNXM168638; sabiorkM:26279)
- CoA (MNXM727276; chebi:57287), C21H32N7O16P3S, charge -4, SMILES CC(C)(COP(=O)([O-])OP(=O)([O-])OC[C@H]1O[C@@H](N2C=NC3=C2N=CN=C3N)[C@H](O)[C@@H]1OP(=O)([O-])[O-])[C@@H](O)C(=O)NCCC(=O)NCCS
EC numbers: 2.3.1

The same reaction in each source database:
- SABIO-RK 11226: Acetyl-CoA + Dibekacin = Coenzyme A + N6'-Acetyldibekacin
